OptFlux repository model iCM925: Carbon fixation in photosynthetic organisms /// Pentose and glucuronate interconversions /// Pentose phosphate pathway
Organism: an organism that the file does not name
1 reaction and 4 genes.

reaction | equation | compartment | EC | gene rule | PMID
RPE: Ribulose 5-phosphate 3-epimerase | ru5p-D <=> xu5p-D | cytoplasm | 5.1.3.1 | Cbei_0547 or Cbei_1153 or Cbei_0529 or Cbei_0226 | -

Genes: Cbei_0547, Cbei_1153, Cbei_0529, Cbei_0226